aminomethylphosphonic acid (AMPA)
Danio rerio, Comparative Toxicogenomics Database, MeSH C000710227

Aminomethylphosphonic acid (AMPA) results in decreased expression of mRNA:
- bcl2a, bmp4, casp3a (PMID 34619474)
- cyc1, ptgs1 (PMID 35504511)

Aminomethylphosphonic acid (AMPA) results in increased expression of mRNA:
- cat, hadh, sod1 (PMID 35504511)
- nkx2-5, tmbim4 (PMID 34619474)

Effects on cell and tissue processes:
- aminomethylphosphonic acid (AMPA) results in increased apoptotic process, in Myocytes, Cardiac (PMID 34619474)
- aminomethylphosphonic acid (AMPA) results in decreased calcium-dependent ATPase activity (PMID 34619474)
- aminomethylphosphonic acid (AMPA) affects embryo development, in Embryo, Nonmammalian (PMID 34619474)
- [aminomethylphosphonic acid (AMPA) affects embryo development] which affects heart development, in Embryo, Nonmammalian, Heart (PMID 34619474)
- aminomethylphosphonic acid (AMPA) affects hatching, in Embryo, Nonmammalian (PMID 34619474)
- aminomethylphosphonic acid (AMPA) affects heart development, in Embryo, Nonmammalian, Heart (PMID 34619474)
- aminomethylphosphonic acid (AMPA) results in decreased P-type sodium:potassium-exchanging transporter activity (PMID 34619474)
- aminomethylphosphonic acid (AMPA) affects regulation of heart rate, in Embryo, Nonmammalian (PMID 34619474)
